# NRTN
Organism: Homo sapiens

Complexes listed under this subunit:
- NRTN x2 [PDB; PDB:5mr9, PDB:5nmz]
- GFRA2 x2, NRTN x2 [PDB; PDB:5mr4, PDB:5mr5]